Organism: Brucella abortus biovar 1 (strain 9-941)

Sub-pathway: L-histidine from 5-phospho-alpha-D-ribose 1-diphosphate
Step 1 of 9: ATP phosphoribosyltransferase, gene hisG (BruAb2_0184), UniProt Q579Q6, EC 2.4.2.17
  1-(5-phospho-beta-D-ribosyl)-ATP + diphosphate = 5-phospho-alpha-D-ribose 1-diphosphate + ATP [RHEA:18473]
  Location: Cytoplasm
  Evidence for the pathway: by sequence model
Step 1 of 9: ATP phosphoribosyltransferase regulatory subunit, gene hisZ (BruAb2_0183), UniProt Q579Q7
  Location: Cytoplasm
  Function: Required for the first step of histidine biosynthesis. May allow the feedback regulation of ATP phosphoribosyltransferase activity by histidine.
  Evidence for the pathway: by sequence model
Step 2 of 9: Phosphoribosyl-ATP pyrophosphatase, gene hisE (BruAb1_2061), UniProt Q57AH2, EC 3.6.1.31
  1-(5-phospho-beta-D-ribosyl)-ATP + H2O = 1-(5-phospho-beta-D-ribosyl)-5'-AMP + diphosphate + H(+) [RHEA:22828]
  Location: Cytoplasm
  Evidence for the pathway: by sequence model
Step 3 of 9: Phosphoribosyl-AMP cyclohydrolase, gene hisI (BruAb1_1081), UniProt Q57D60, EC 3.5.4.19
  1-(5-phospho-beta-D-ribosyl)-5'-AMP + H2O = 1-(5-phospho-beta-D-ribosyl)-5-[(5-phospho-beta-D-ribosylamino)methylideneamino]imidazole-4-carboxamide [RHEA:20049]
  Cofactors: Mg(2+), Zn(2+)
  Location: Cytoplasm
  Function: Catalyzes the hydrolysis of the adenine ring of phosphoribosyl-AMP.
  Evidence for the pathway: by sequence model
Step 4 of 9: 1-(5-phosphoribosyl)-5-[(5-phosphoribosylamino)methylideneamino] imidazole-4-carboxamide isomerase, gene hisA (BruAb1_2059), UniProt Q57AH4, EC 5.3.1.16
  1-(5-phospho-beta-D-ribosyl)-5-[(5-phospho-beta-D-ribosylamino)methylideneamino]imidazole-4-carboxamide = 5-[(5-phospho-1-deoxy-D-ribulos-1-ylimino)methylamino]-1-(5-phospho-beta-D-ribosyl)imidazole-4-carboxamide [RHEA:15469]
  Location: Cytoplasm
  Evidence for the pathway: by sequence model
Step 5 of 9: Imidazole glycerol phosphate synthase subunit HisF, gene hisF (BruAb1_2060), UniProt Q57AH3, EC 4.3.2.10
  5-[(5-phospho-1-deoxy-D-ribulos-1-ylimino)methylamino]-1-(5-phospho-beta-D-ribosyl)imidazole-4-carboxamide + L-glutamine = D-erythro-1-(imidazol-4-yl)glycerol 3-phosphate + 5-amino-1-(5-phospho-beta-D-ribosyl)imidazole-4-carboxamide + L-glutamate + H(+) [RHEA:24793]
  Location: Cytoplasm
  Function: IGPS catalyzes the conversion of PRFAR and glutamine to IGP, AICAR and glutamate. The HisF subunit catalyzes the cyclization activity that produces IGP and AICAR from PRFAR using the ammonia provided by the HisH subunit.
  Evidence for the pathway: by sequence model
Step 5 of 9: Imidazole glycerol phosphate synthase subunit HisH, gene hisH (BruAb1_2058), UniProt Q57AH5, EC 4.3.2.10, 3.5.1.2
  5-[(5-phospho-1-deoxy-D-ribulos-1-ylimino)methylamino]-1-(5-phospho-beta-D-ribosyl)imidazole-4-carboxamide + L-glutamine = D-erythro-1-(imidazol-4-yl)glycerol 3-phosphate + 5-amino-1-(5-phospho-beta-D-ribosyl)imidazole-4-carboxamide + L-glutamate + H(+) [RHEA:24793]
  L-glutamine + H2O = L-glutamate + NH4(+) [RHEA:15889]
  Location: Cytoplasm
  Evidence for the pathway: by sequence model
Step 6 of 9: Imidazoleglycerol-phosphate dehydratase, gene hisB (BruAb1_2056), UniProt Q57AH7, EC 4.2.1.19
  D-erythro-1-(imidazol-4-yl)glycerol 3-phosphate = 3-(imidazol-4-yl)-2-oxopropyl phosphate + H2O [RHEA:11040]
  Location: Cytoplasm
  Evidence for the pathway: by sequence model
Step 7 of 9: Histidinol-phosphate aminotransferase, gene hisC (BruAb1_1963), UniProt Q57AR7, EC 2.6.1.9
  L-histidinol phosphate + 2-oxoglutarate = 3-(imidazol-4-yl)-2-oxopropyl phosphate + L-glutamate [RHEA:23744]
  Cofactors: pyridoxal 5'-phosphate
  Evidence for the pathway: by sequence model
Step 9 of 9: Histidinol dehydrogenase, gene hisD (BruAb1_0280), UniProt Q57F99, EC 1.1.1.23
  L-histidinol + 2 NAD(+) + H2O = L-histidine + 2 NADH + 3 H(+) [RHEA:20641]
  Cofactors: Zn(2+)
  Evidence for the pathway: by sequence model

Pathway: L-histidine biosynthesis (amino-acid biosynthesis) in Brucella abortus biovar 1 (strain 9-941).
